FKBP1A (FKBP prolyl isomerase 1A)
Homo sapiens, CollecTRI2

Regulator class: candidate transcription cofactor
Content: signed links from curated resources and from text mining of abstracts (ExTRI2); counts in brackets are statements of an increase or a decrease

Activated targets (10):
- GAP43 (growth associated protein 43): ExTRI2; PMID 7536825, 9878202
- RYR3 (ryanodine receptor 3): ExTRI2; PMID 19234362
- POU3F1 (POU class 3 homeobox 1): ExTRI2; PMID 14980385
- SNCA (synuclein alpha): ExTRI2 (2 up, 0 down); PMID 18346205, 21652707
- TP53 (tumor protein p53): ExTRI2; PMID 27617579
- ANO1 (anoctamin 1): ExTRI2; PMID 32422433
- YWHAQ (tyrosine 3-monooxygenase/tryptophan 5-monooxygenase activation protein theta): ExTRI2; PMID 34662453
- RIPK1 (receptor interacting serine/threonine kinase 1): ExTRI2; PMID 31028177
- RIPK3 (receptor interacting serine/threonine kinase 3): ExTRI2; PMID 31028177
- PRKCE (protein kinase C epsilon): ExTRI2; PMID 24113748

Repressed targets (16):
- PRRT2 (proline rich transmembrane protein 2): ExTRI2; PMID 1375189
- SLC3A2 (solute carrier family 3 member 2): ExTRI2; PMID 37484811
- MTOR (mechanistic target of rapamycin kinase): ExTRI2 (3 up, 4 down); PMID 26096047, 28760196, 34712915, 24879147, 16278292, 26490657
- RYR2 (ryanodine receptor 2): ExTRI2 (0 up, 2 down); PMID 9852316, 19787097, 31916935
- MAPK1 (mitogen-activated protein kinase 1): ExTRI2; PMID 28760196
- AKT1 (AKT serine/threonine kinase 1): ExTRI2; PMID 28760196
- MDM2 (MDM2 proto-oncogene): ExTRI2 (0 up, 7 down); PMID 27617579, 31428819
- PRKCG (protein kinase C gamma): ExTRI2 (0 up, 2 down); PMID 8943313
- RPS6KB1 (ribosomal protein S6 kinase B1): ExTRI2 (1 up, 1 down); PMID 28760196, 14605212
- TXK (TXK tyrosine kinase): ExTRI2; PMID 9545268
- XIAP (X-linked inhibitor of apoptosis): ExTRI2; PMID 27617579
- ITPR3 (inositol 1,4,5-trisphosphate receptor type 3): ExTRI2; PMID 16278292, 26009182, 7533300
- PRKCA (protein kinase C alpha): ExTRI2; PMID 8943313
- EGFR (epidermal growth factor receptor): ExTRI2 (0 up, 2 down); PMID 9545268
- KRT10 (keratin 10): ExTRI2; PMID 30036889
- RYR1 (ryanodine receptor 1): ExTRI2 (0 up, 3 down); PMID 16405911, 23349825, 7669046, 31468006, 22328519, 24303040, 9147379

Targets with no sign in the literature, given a positive sign by the database's default rules (7):
- ID1 (inhibitor of DNA binding 1): ExTRI2; PMID 23867624
- PHYH (phytanoyl-CoA 2-hydroxylase): ExTRI2; PMID 10051602
- RUNX2 (RUNX family transcription factor 2): ExTRI2; PMID 15780950
- SP7 (Sp7 transcription factor): ExTRI2; PMID 15780950
- SUCLG1 (succinate-CoA ligase GDP/ADP-forming subunit alpha): ExTRI2; PMID 33502189
- TNNI3 (troponin I3, cardiac type): ExTRI2; PMID 33502189
- TRPC6 (transient receptor potential cation channel subfamily C member 6): ExTRI2; PMID 15994335
